Curated chemical-gene interactions, Comparative Toxicogenomics Database
Organism: Rattus norvegicus

Interactions in context:
- the compound inhibits the reaction [Glucose results in increased secretion of CCL2 protein] (PMID 22036992)
- the compound inhibits the reaction [Glucose results in increased secretion of IL6 protein] (PMID 22036992)

Compound: duanbanhuain A (MeSH C570583)
